EC 2.7.1.107: diacylglycerol kinase (ATP) (BRENDA) (part 5 of 8)
Reaction: ATP + 1,2-diacyl-sn-glycerol = ADP + 1,2-diacyl-sn-glycerol 3-phosphate

Chouquet, B.; Bozzolan, F.; Solvar, M.; Duportets, L.; Jacquin-Joly, E.; Lucas, P.; Debernard, S. Molecular cloning and expression patterns of a putative olfactory diacylglycerol kinase from the noctuid moth Spodoptera littoralis (2008), Insect Mol. Biol., 17, 485-493.
Organisms: Spodoptera littoralis
Protein: A9YTL2
Source tissue: brain (and olfactory sensilla trichodea, main localization in male adult); expression is first detected at day 3 of the pupal stage, then reaches a maximum at the end of the pupal stage, and is maintained at this level during the adult period; sensillum trichodeum (and brain, main localization in male adult)
Subunits: x * 109500, calculated
Molecular weight: 109500 Da (x * 109500, calculated)

Williams, J.M.; Pettitt, T.R.; Powell, W.; Grove, J.; Savage, C.O.; Wakelam, M.J. Antineutrophil cytoplasm antibody-stimulated neutrophil adhesion depends on diacylglycerol kinase-catalyzed phosphatidic acid formation (2007), J. Am. Soc. Nephrol., 18, 1112-1120.
Organisms: Homo sapiens
Inhibitors (-): antineutrophil cytoplasmic antibody (selective activation of diacylglycerol kinase)
Application: medicine (patients with certain forms of systematic vasculitis, such as Wegeners granulomatosis, have circulating antineutrophil cytoplasmic antibodies. Diacylglycerol kinase is selectively activated by circulating antineutrophil cytoplasmic antibodies and the generated phosphatidic acid is responsible for promoting neutrophil adhesion, in part through integrin activation)

Miele, C.; Paturzo, F.; Teperino, R.; Sakane, F.; Fiory, F.; Oriente, F.; Ungaro, P.; Valentino, R.; Beguinot, F.; Formisano, P. Glucose regulates diacylglycerol intracellular levels and protein kinase C activity by modulating diacylglycerol kinase subcellular localization (2007), J. Biol. Chem., 282, 31835-31843.
Organisms: Rattus norvegicus
Activators (+): D-glucose (exposure of L6 cell myotubes overexpressing human insulin receptors to 25 mM glucose for 5 min decreases the intracellular levels of diacylglycerol, paralleled by transient activation of diacylglycerol kinase and of insulin receptor signaling. Following 30-min exposure, both diacylglycerol levels and diacylglycerol kinase activity return close to basal levels. Glucose exposure redistributes diacylglycerol kinase isoforms alpha and delta, from the prevalent cytosolic localization to the plasma membrane fraction)
Inhibitors (-): R59949 (inhibition of diacylglycerol kinase activity accompanied by increased protein kinase Calpha activity, reduced glucose-induced insulin receptor activation, and GLUT4 translocation. Inhibition of decrease in the intracellular levels of diacylglycerol upon exposure of L6 cells to glucose)
Source tissue: L-6 myoblast cell
Variants: antisense silencing of diacylglacerol kinase isoform delta, but not alpha, expression is sufficient to prevent the effect of high glucose on protein kinase alpha activity, insulin receptor signaling, and glucose uptake

Merino, E.; Sanjuan, M.A.; Moraga, I.; Cipres, A.; Merida, I. Role of the diacylglycerol kinase alpha-conserved domains in membrane targeting in intact T cells (2007), J. Biol. Chem., 282, 35396-35404.
Organisms: Mus musculus
Protein: Dgka (O88673) (diacylglycerol kinase alpha)
Variants: construction of mutant protein lacking the regulatory N-terminus and both C1 domains. Mutant is enzymatically active. deletion analysis reveals that the C1 domains are essential for plasma membrane targeting in intact cells but unnecessary for catalytic activity. The C-terminal sequence is required for membrane-binding in a phosphatidic acid-dependent manner. In the absence of the calcium binding domain, receptor-dependent translocation of the truncated protein is regulated by phosphorylation of residue Y335
Cloning: expression in T lymphocyte and COS-7 cells

Hasegawa, H.; Nakano, T.; Hozumi, Y.; Takagi, M.; Ogino, T.; Okada, M.; Iseki, K.; Kondo, H.; Watanabe, M.; Martelli, A.M.; Goto, K. Diacylglycerol kinase zeta is associated with chromatin, but dissociates from condensed chromatin during mitotic phase in NIH3T3 cells (2008), J. Cell. Biochem., 105, 756-765.
Organisms: Mus musculus
Protein: Dgkz (Q80UP3)
Localisation: nucleus (isoform diacylglycerol kinase zeta localizes to the nucleus during interphase including G1, S, and G2 phases in NIH-3T3 cells and in proliferating spermatogonia in the testis. Enzyme is associated with chromatin and dissociates from chromatin during mitotic phase)
Source tissue: NIH-3T3 cell; testis
Subunits: diacylglycerol kinase zeta is associated with chromatin and dissociates from chromatin during mitotic phase

Merino, E.; Avila-Flores, A.; Shirai, Y.; Moraga, I.; Saito, N.; Merida, I. Lck-dependent tyrosine phosphorylation of diacylglycerol kinase alpha regulates its membrane association in T cells (2008), J. Immunol., 180, 5805-5815.
Organisms: Homo sapiens
Protein: DGKA (P23743)
Localisation: membrane (upon activation of T lymphocytes, diacylglycerol kinase alpha is phosphorylated, and the phosphoprotein is located at the plasma membrane)
Post-translational modification: phosphoprotein (upon stimulation of T lymphocytes, diacylglycerol kinase alpha is phosphorylated at residue Y335 by Src kinase p56lck. Phosphorylation regulates translocation of enzyme to cell membrane)
Variants: Y335F (expression of wild-type diacylglycerol kinase alpha markedly reduces ERK phosphorylation, whereas the effect of expressing the nonphosphorylatableY335F mutant is much less pronounced)
Cloning: expression in lymphocyte

Decaffmeyer, M.; Shulga, Y.V.; Dicu, A.O.; Thomas, A.; Truant, R.; Topham, M.K.; Brasseur, R.; Epand, R.M. Determination of the topology of the hydrophobic segment of mammalian diacylglycerol kinase epsilon in a cell membrane and its relationship to predictions from modeling (2008), J. Mol. Biol., 383, 797-809.
Organisms: Homo sapiens
Protein: DGKE (P52429)
Substrates and products: ATP + 1-stearoyl-2-oleoyl-sn-glycerol -> ADP + 1-stearoyl-2-oleoyl-sn-glycerol 3-phosphate
KM: Km value for wild-type is 0.59 mol%, for mutant P32A 0.13 mol%, using substrate 1-stearoyl-2-oleoyl-sn-glycerol
kcat: 0.53 s-1 for 1-stearoyl-2-oleoyl-sn-glycerol (mutant P32A); 2.35 s-1 for 1-stearoyl-2-oleoyl-sn-glycerol (wild-type)
Localisation: membrane (segment from amino acid residues 18 to 42 forms a bent helix that enters and leaves the same side of the membrane)
Variants: P32A (redcution of both Km and kcat value, while maintianing the ratio kcat/Km constant. Specificity of mutant for substrates with polyunsaturated acyl chains is retained. Mutant has a higher affinity for membranes)
Cloning: expression in COS-7 cell, with FLAG-tag

Nishimaru, K.; Arimoto, T.; Takeishi, Y.; Kubota, I.; Ishii, K.; Endoh, M. Overexpression of diacylglycerol kinase zeta inhibits endothelin-1-induced decreases in Ca2+ transients and cell shortening in mouse ventricular myocytes (2008), J. Mol. Cell. Cardiol., 44, 520-526.
Organisms: Mus musculus
Protein: Dgkz (Q80UP3)
Natural substrates and products: activation of a Ca2+-independent protein kinase C isozyme by 1,2-diacylglycerol, which is generated by phospholipase Cbeta and phospholipase D activation and inactivated by phosphorylation via diacylglycerol kinase, is responsible for the endothelin-1-induced decreases in Ca2+ transients and cell shortening
Source tissue: myocyte (ventricular myocyte)
Variants: in mouse ventricular myocytes overexpressing diaclyglycerol kinase zeta, the effect induced by endothelin-1 on Ca2+ transients and cell shortening are abolished

Fogle, K.J.; Lyashchenko, A.K.; Turbendian, H.K.; Tibbs, G.R. HCN pacemaker channel activation is controlled by acidic lipids downstream of diacylglycerol kinase and phospholipase A2 (2007), J. Neurosci., 27, 2802-2814.
Organisms: Xenopus laevis
Protein: agk (Q7ZYJ3)
Activators (+): 4beta-phorbol-12-myristate-13-acetate (enhances voltage-dependent opening of wild-type and cAMP/H+-uncoupled hyperpolarization activated, cyclic nucleotide-regulated channels. 4beta-Phorbol-12-myristate-13-acetate exerts its effects on channel gating via sequential activation ofprotein kinase C and diacylglycerol kinase coupled with upregulation of mitogen-activated protein kinase and phospholipase A2)
Source tissue: oocyte

Chianale, F.; Cutrupi, S.; Rainero, E.; Baldanzi, G.; Porporato, P.E.; Traini, S.; Filigheddu, N.; Gnocchi, V.F.; Santoro, M.M.; Parolini, O.; van Blitterswijk, W.J.; Sinigaglia, F.; Graziani, A. Diacylglycerol kinase-alpha mediates hepatocyte growth factor-induced epithelial cell scatter by regulating Rac activation and membrane ruffling (2007), Mol. Biol. Cell, 18, 4859-4871.
Organisms: Canis lupus familiaris
Inhibitors (-): R59949 (specific inhibition of diacylglycerol kinase alpha. Inhibition impairs impairs hepatocyte growth factor- and v-Src-induced cell scatter and migration, without affecting the loss of intercellular adhesions, impairs hepatocyre growth factor-induced cell spreading, lamellipodia formation, membrane ruffling, and focal adhesions remodeling and impairs hepatocyte growth factor-induced Rac activation and membrane targeting)
Source tissue: MDCK cell
Variants: G434D (kinase-defective dominant-negative mutant , impairs hepatocyte growth factor- and v-Src-induced cell scatter and migration, without affecting the loss of intercellular adhesions, impairs hepatocyre growth factor-induced cell spreading, lamellipodia formation, membrane ruffling, and focal adhesions remodeling and impairs hepatocyte growth factor-induced Rac activation and membrane targeting); downregulation of diacylglycerol kinase alpha by siRNA impairs hepatocyte growth factor- and v-Src-induced cell scatter and migration, without affecting the loss of intercellular adhesions, impairs hepatocyre growth factor-induced cell spreading, lamellipodia formation, membrane ruffling, and focal adhesions remodeling and impairs hepatocyte growth factor-induced Rac activation and membrane targeting

Li, D.; Urs, A.N.; Allegood, J.; Leon, A.; Merrill, A.H.; Sewer, M.B. Cyclic AMP-stimulated interaction between steroidogenic factor 1 and diacylglycerol kinase theta facilitates induction of CYP17 (2007), Mol. Cell. Biol., 27, 6669-6685.
Organisms: Homo sapiens
Activators (+): cAMP (stimulates nuclear diacylglycerol kinase catalytic activity)
Source tissue: NCI-H295R cell (activation of the adrenocorticotropin/cAMP signal transduction cascade rapidly increases nuclear diacylglycerol kinase activity and phosphatidic acid production. LXXLL motifs in diacylglycerol kinase theta mediate a direct interaction of nuclear receptor steroidogenic factor 1 with the kinase and may facilitate binding of phosphatidic acid to the receptor)
Variants: silencing of diacylglycerol kinase theta by siRNA expression inhibits cAMP-dependent CYP17 transcription. LXXLL motifs in diacylglycerol kinase theta mediate a direct interaction of steroidogenic factor 1 with the kinase and may facilitate binding of phosphatidic acid to the receptor
Subunits: nuclear receptor steroidogenic factor 1 binds to diacylglycerol kinase zeta and diacylglycerol kinase theta in vitro and in vivo

Zhang, W.; Chen, J.; Zhang, H.; Song, F. Overexpression of a rice diacylglycerol kinase gene OsBIDK1 enhances disease resistance in transgenic tobacco (2008), Mol. Cells, 26, 258-264.
Organisms: Oryza sativa
Protein: DGK1 (Q307R0)
Source tissue: seedling (expression is induced by benzothiadiazole, and by infection with Magnaporthe grisea. In benzothiadiazole-treated rice seedlings, expression is induced earlier and at a higher level than in water-treated control seedlings after inoculation with Magnaporthe grisea)
Variants: generation of transgenic tobacco plants constitutively expressing rice diacylglycerol kinase. Overexpression results in enhanced resistance against infection by tobacco mosaic virus and Phytophthora parasitica var. nicotianae
Cloning: expression in tobacco
Application: agriculture (generation of transgenic tobacco plants constitutively expressing rice diacylglycerol kinase. Overexpression results in enhanced resistance against infection by tobacco mosaic virus and Phytophthora parasitica var. nicotianae)

Baum, A.E.; Akula, N.; Cabanero, M.; Cardona, I.; Corona, W.; Klemens, B.; Schulze, T.G.; Cichon, S.; Rietschel, M.; Noethen, M.M.; Georgi, A.; Schumacher, J.; Schwarz, M.; Abou Jamra, R.; Hoefels, S.; Propping, P.; Satagopan, J.; Detera-Wadleigh, S.D.; Hardy, J.; McMahon, F.J. A genome-wide association study implicates diacylglycerol kinase eta (DGKH) and several other genes in the etiology of bipolar disorder (2008), Mol. Psychiatry, 13, 197-207.
Organisms: Homo sapiens
Protein: patients with bipolar disorder
Application: medicine (study on genetic basis of bipolar disorder. Of 37 single nucleotide polymorphisms selected for individual genotyping, the strongest association signal is detected at a marker within the diacylglycerol kinase eta. Several genes, each of modest effect, reproducibly influence disease risk. Bipolar disorder may be a polygenic disease)

Baldanzi, G.; Cutrupi, S.; Chianale, F.; Gnocchi, V.; Rainero, E.; Porporato, P.; Filigheddu, N.; van Blitterswijk, W.J.; Parolini, O.; Bussolino, F.; Sinigaglia, F.; Graziani, A. Diacylglycerol kinase-alpha phosphorylation by Src on Y335 is required for activation, membrane recruitment and Hgf-induced cell motility (2008), Oncogene, 27, 942-956.
Organisms: Canis lupus familiaris
Localisation: membrane (recruitment of diacylglycerol kinase alpha to the membrane is mediated both via its proline-rich sequence and phosphorylation of Y335)
Post-translational modification: phosphoprotein (both hepatocytes growth factor stimulation and v-Src transformation induce tyrosine phosphorylation of diacylglycerol kinase alpha on Y335, through a mechanism requiring its proline-rich C-terminal sequence. Both proline-rich sequence and phosphorylation of Y335 mediate its enzymatic activation, its ability to interact respectively with SH3 and SH2 domains of Src, its recruitment to the membrane. Phosphorylation is required for hepatocyte growth factor-induced motility)
Variants: deletion mutants lacking respectively the entire C-terminal half of diacylglycerol kinase alpha or the last 13 amino acids PPPRSTNFFGFLS. Contrary to wild-type, mutants are not pulled down by immobilized GST-Src-SH3 fusion protein; Y335F (mutants is not tyrosine phosphorylated upon coexpression with activated Src mutant Y527F. Enzymatic activity is not stimulated by hepatocyte growth factor cell stimulation)
Subunits: interaction with SH3 and SH2 domains of Src are mediated both via its proline-rich sequence and phosphorylation of Y335
Cloning: expression in COS-7 and HEK-293T cells

Guo, R.; Wan, C.K.; Carpenter, J.H.; Mousallem, T.; Boustany, R.M.; Kuan, C.T.; Burks, A.W.; Zhong, X.P. Synergistic control of T cell development and tumor suppression by diacylglycerol kinase alpha and zeta (2008), Proc. Natl. Acad. Sci. USA, 105, 11909-11914.
Organisms: Mus musculus
Natural substrates and products: diacylglycerol kinases alpha and zeta synergistically promote T cell maturation in the thymus
Variants: generation of mice lacking both diacylglycerol kinase alpha and zeat. Absence of both diacylglycerol kinases results in a severe decrease in the number of CD4+CD8- and CD4-CD8+ single-positive thymocytes correlating with increased diacylglycerol kinase-mediated signaling. Positive selection, but not negative selection, is impaired in diacylglycerol kinase alpha-/- zeta -/- mice. The developmental blockage in diacylglycerol kinase alpha-/- zeta -/- mice can be partially overcome by treatment with phosphatidic acid. Decreased diacylglycerol kinase activity also promotes thymic lymphomagenesis accompanying elevated Ras and Erk1/2 activation

Miller, D.J.; Jerga, A.; Rock, C.O.; White, S.W. Analysis of the Staphylococcus aureus DgkB structure reveals a common catalytic mechanism for the soluble diacylglycerol kinases (2008), Structure, 16, 1036-1046.
Organisms: Staphylococcus aureus
Protein: dagK (Q6GFF9)
Metals and ions: Mg2+ (structure reveals a Mg2+ site and an associated Asp-water-Mg2+ network); neither Ca2+, Mn2+, nor Zn2+ is able to effectively replace Mg2+, although Ca2+ and Mn2+ support a few percent activity
Variants: D124A (residue involved in the Mg1-water network, no catalytic acitivity); D271A (residue involved in the Mg1-water network, no catalytic acitivity); D68A (no catalytic activity. Role of D68 in mediating the interaction of Mg2+ with the gamma-phosphate of ATP); E273A (no catalytic activity)
Subunits: x * 37333, calculated, x * 42000, SDS-PAGE
Molecular weight: 37333 Da (x * 37333, calculated, x * 42000, SDS-PAGE); 42000 Da (x * 37333, calculated, x * 42000, SDS-PAGE)
Crystal structure: isoform DgkB, both as free enzyme and in complex with ADP, 2.4 and 2.3 A resolution, respectively. Enzyme is a tight homodimer, and each monomer comprises two domains with the catalytic center located within the interdomain cleft

Harada, B.T.; Knight, M.J.; Imai, S.; Qiao, F.; Ramachander, R.; Sawaya, M.R.; Gingery, M.; Sakane, F.; Bowie, J.U. Regulation of enzyme localization by polymerization: polymer formation by the SAM domain of diacylglycerol kinase delta 1 (2008), Structure, 16, 380-387.
Organisms: Mus musculus
Localisation: membrane sterile alpha-motif of diacylglycerol kinase delta1 forms helical polymers through a head-to-tail interaction. Disruption of polymerization by mutations constitutively localizes the enzyme to the plasma membrane
Variants: C20S mutation in sterile alpha-motif, mutant forms an oligomer; D43G mutation in sterile alpha-motif, mutant is largely monomeric in solution; E35G mutation in sterile alpha-motif, mutant is largely monomeric in solution; G53D mutation in sterile alpha-motif, mutant is largely monomeric in solution; K45E mutation in sterile alpha-motif, mutant forms an oligomer; K56E mutation in sterile alpha-motif, mutant is largely monomeric in solution; expression of isolated His-tagged sterile alpha-motif domain of diacylglycerol kinase delta1, comprised of residues 1097-1164. The domain forms large aggregates with a molecular weight of 250000 Dalton or greater, while calculated monomer molecular weight is 9500 Dalton; T57P mutant with reduced activity, used for construcution of fusion protein for genetic selection of soluble mutants; V52E mutation in sterile alpha-motif, mutant is largely monomeric in solution
Subunits: More sterile alpha-motif of diacylglycerol kinase delta1 forms helical polymers through a head-to-tail interaction. Disruption of polymerization by mutations constitutively localizes the enzyme to the plasma membrane
Application: analysis generation of a soluble mutant selection assay based on a library of random diacylglycerol kinase delta1 mutants of sterile alpha-motif and murine dihydrofolate reductase as the selectable marker

Los, A.; de Widt, J.; van Blitterswijk, W.; Divecha, N. Is there a role for diacylglycerol kinase-zeta in cell cycle regulation? (2008), Adv. Enzyme Regul., 48, 31-39.
Organisms: Homo sapiens
Protein: DGKZ (Q13574)
Natural substrates and products: ATP + 1,2-diacylglycerol -> ADP + 1,2-diacyl-sn-glycerol 3-phosphate
Cofactors: ATP
Activators (+): DGKzeta interacts with and is regulated by the retinoblastoma protein
Function: physiological function (neither overexpression of wild type nor kinase-inactive DGKzeta affects cell cycle distribution)
Cloning: expressed in HEK-293, U2OS, MCF-7, Swiss3-T3, MEF, and Phoenix cells
Names used: DGKzeta; diacylglycerol kinase-zeta

Merida, I.; Avila-Flores, A.; Garcia, J.; Merino, E.; Almena, M.; Torres-Ayuso, P. Diacylglycerol kinase alpha, from negative modulation of T cell activation to control of cancer progression (2009), Adv. Enzyme Regul., 49, 174-188.
Organisms: Homo sapiens, Mus musculus
Protein: DGKA (P23743) [Homo sapiens]; Dgka (O88673) [Mus musculus]
Substrates and products: ATP + 1,2-diacylglycerol -> ADP + 1,2-diacyl-sn-glycerol 3-phosphate [Homo sapiens, Mus musculus]
Cofactors: ATP [Homo sapiens, Mus musculus]
Metals and ions: Ca2+ (Ca2+ requirement in DGKalpha activation) [Homo sapiens, Mus musculus]
Activators (+): cholesterol (DGKalpha can be activated in vitro in a Ca2+-independent manner by lipids such cholesterol) [Homo sapiens, Mus musculus]; P53 (p53 activates DGKalpha in response to DNA damage) [Homo sapiens, Mus musculus]; phosphatidylethanolamine (DGKalpha can be activated in vitro in a Ca2+-independent manner by lipids such as phosphatidylethanolamine) [Homo sapiens, Mus musculus]
Function: physiological function (membrane localization of DGKalpha acts as a switch-off signal for Ras activation, mediated by localization to the membrane of Ras-GRP1, DGKalpha is a negative regulator of the T cell activation program, DGKalpha activity is required for optimal chemotactic response of neutrophils, whereas it halts their oxidative burst, DGKalpha is a negative modulator of diacylglycerol signaling, DGKalpha activity modulates the mTOR pathway to prevent cell cycle transition, DGKalpha is an indicator of cell quiescence, DGKalpha is a positive regulator of cell proliferation and migration) [Homo sapiens, Mus musculus]
Expression: up-regulated (p53-mediated upregulation of DGKalpha mRNA in human-derived cells, (PPAR)-gamma-dependent DGKalpha upregulation in endothelial cells, DMSO-based differentiation of promyelocytic HL-60 cells into a neutrophilic phenotype correlates with increase in the expression of DGKalpha, DGKalpha expression is upregulated in cancer) [Homo sapiens]; up-regulated (p53-mediated upregulation of DGKalpha mRNA in mouse-derived cells, (PPAR)-gamma-dependent DGKalpha upregulation in endothelial cells, DMSO-based differentiation of promyelocytic HL-60 cells into a neutrophilic phenotype correlates with increase in the expression of DGKalpha, DGKalpha expression is upregulated in cancer) [Mus musculus]
Localisation: cytosol (DGKalpha is a cytosolic enzyme that must relocate to the membrane in response to receptor stimulation to exercise its function) [Homo sapiens, Mus musculus]; membrane (DGKalpha is a cytosolic enzyme that must relocate to the membrane in response to receptor stimulation to exercise its function) [Homo sapiens, Mus musculus]
Source tissue: brain (high expression) [Mus musculus]; endothelial cell [Homo sapiens, Mus musculus]; heart (low expression) [Mus musculus]; kidney (low expression) [Mus musculus]; liver (low expression) [Mus musculus]; lung (high expression) [Mus musculus]; oligodendrocyte (DGKalpha is expressed predominantly in oligodendrocytes) [Homo sapiens, Mus musculus]; spleen (high expression) [Mus musculus]; T-lymphocyte (particularly enriched in peripheral T lymphocytes) [Homo sapiens, Mus musculus]; testis (high expression) [Mus musculus]; thymus (particularly enriched in thymus) [Homo sapiens, Mus musculus]
Stability: activation of tyrosine kinases is required for membrane stabilization of DGKalpha, phosphorylation of DGKalpha at Tyr335 appears to be essential for membrane localization [Homo sapiens, Mus musculus]
Names used: DGKalpha (isoform) [Homo sapiens, Mus musculus]; diacylglycerol kinase alpha (isoform) [Homo sapiens, Mus musculus]

Niizeki, T.; Takeishi, Y.; Kitahara, T.; Arimoto, T.; Ishino, M.; Bilim, O.; Suzuki, S.; Sasaki, T.; Nakajima, O.; Walsh, R.A.; Goto, K.; Kubota, I. Diacylglycerol kinase-epsilon restores cardiac dysfunction under chronic pressure overload: a new specific regulator of Galpha(q) signaling cascade (2008), Am. J. Physiol. Heart Circ. Physiol., 295, H245-H255.
Organisms: Mus musculus
Protein: Dgke (Q9R1C6)
Cofactors: ATP
Function: physiological function (DGKepsilon prevents cardiac hypertrophy and progression to heart failure under chronic pressure overload)
Localisation: cytosol; nucleus
Source tissue: heart
Application: medicine (DGKepsilon is a therapeutic target to prevent cardiac hypertrophy and progression to heart failure)
Names used: DGKepsilon; diacylglycerol kinase-epsilon

Topham, M.K.; Epand, R.M. Mammalian diacylglycerol kinases: molecular interactions and biological functions of selected isoforms (2009), Biochim. Biophys. Acta, 1790, 416-424.
Organisms: Mus musculus
Protein: Dgka (O88673), Dgkz (Q80UP3), Dgke (Q9R1C6) (Dgka (O88673): DGKalpha isoform; Dgkz (Q80UP3): DGKzeta isoform; Dgke (Q9R1C6): DGKepsilon isoform)
Substrates and products: ATP + 1,2-diacylglycerol -> ADP + 1,2-diacyl-sn-glycerol 3-phosphate; ATP + 1,2-diacylglycerol -> ADP + 1,2-diacyl-sn-glycerol 3-phosphate (DGKepsilon exhibits specificity for diacylglcerol substrates containing an arachidonoyl chain in the sn-2 position)
Cofactors: ATP
Metals and ions: Ca2+ (activates)
Inhibitors (-): phosphatidylinositol 4,5-bisphosphate (potent inhibitor); phosphatidylinositol-(4,5)-bisphosphate (potent inhibitor; potent inhibitor); R59949 (DGKalpha inhibitor)
Function: physiological function (DGKalpha has a central role in modulating T cell anergy through its ability to control DAG levels, which likely activates RasGRP1 and possibly other proteins); physiological function (DGKzeta has an important biological function in the nucleus where it appears to modulate the cell cycle by metabolizing 1,2-diacylglycerol)
Localisation: cytoplasm (in the basal state, DGKzeta resides in the cytoplasm, but upon appropriate cellular events, it translocates to different parts of the cell in order to perform its biological role); cytoskeleton; nucleus; plasma membrane
Molecular weight: 64000 Da (isoform DGKepsilon)
Stability: DGKalpha is also activated when it binds to membranes
Names used: DGKalpha (isoform); DGKepsilon (isoform); DGKzeta (isoform)

Arisz, S.A.; Testerink, C.; Munnik, T. Plant PA signaling via diacylglycerol kinase (2009), Biochim. Biophys. Acta, 1791, 869-875.
Organisms: Arabidopsis thaliana
Substrates and products: ATP + 1,2-diacylglycerol -> ADP + 1,2-diacyl-sn-glycerol 3-phosphate
Cofactors: ATP
Names used: DGK1 (isozyme); DGK2 (isozyme); DGK3 (isozyme); DGK4 (isozyme); DGK5 (isozyme); DGK6 (isozyme); DGK7 (isozyme)

Cai, J.; Abramovici, H.; Gee, S.H.; Topham, M.K. Diacylglycerol kinases as sources of phosphatidic acid (2009), Biochim. Biophys. Acta, 1791, 942-948.
Organisms: Arabidopsis thaliana, Caenorhabditis elegans, Drosophila melanogaster, Sus scrofa, Mus musculus
Protein: Dgkz (Q80UP3) [Mus musculus]
Substrates and products: ATP + 1,2-diacylglycerol => ADP + 1,2-diacyl-sn-glycerol 3-phosphate (product: 1,2-diacyl-sn-glycerol 3-phosphate is phosphatidic acid) [Drosophila melanogaster, Sus scrofa, Arabidopsis thaliana, Caenorhabditis elegans, Mus musculus]
Cofactors: ATP [Drosophila melanogaster, Sus scrofa, Arabidopsis thaliana, Caenorhabditis elegans, Mus musculus]
Function: physiological function (DGKs broadly regulate signaling events by virtue of their ability to provide 1,2-diacyl-sn-glycerol 3-phosphate (phosphatidic acid) for the synthesis of phosphatidylinositols) [Drosophila melanogaster, Sus scrofa, Arabidopsis thaliana, Caenorhabditis elegans]; physiological function (DGKs broadly regulate signaling events by virtue of their ability to provide 1,2-diacyl-sn-glycerol 3-phosphate (phosphatidic acid) for the synthesis of phosphatidylinositols, isoform DGKzeta activates phosphatidylinositol-4-phosphate 5-kinase type Ialpha, DGKzeta modulates Rac1 activation to influence neurite outgrowth, DGKzeta modulates mTor activation and immune cell signaling) [Mus musculus]
Localisation: cytosol [Drosophila melanogaster, Sus scrofa, Arabidopsis thaliana, Caenorhabditis elegans, Mus musculus]
Source tissue: brain [Sus scrofa]; myocardium [Mus musculus]; retina [Drosophila melanogaster]
Molecular weight: 80000 Da (SDS-PAGE) [Sus scrofa]
Names used: DGK [Drosophila melanogaster, Sus scrofa, Arabidopsis thaliana, Caenorhabditis elegans]; DGKzeta (isoform) [Mus musculus]

Hozumi, Y.; Watanabe, M.; Otani, K.; Goto, K. Diacylglycerol kinase beta promotes dendritic outgrowth and spine maturation in developing hippocampal neurons (2009), BMC Neurosci., 10, 99.
Organisms: Rattus norvegicus
Protein: Dgkb (P49621)
Substrates and products: ATP + 1,2-diacylglycerol -> ADP + 1,2-diacyl-sn-glycerol 3-phosphate
Cofactors: ATP
Function: physiological function (diacylglycerol kinase beta promotes dendritic outgrowth and spine maturation in developing hippocampal neurons)
Source tissue: hippocampus; neuron; striatum (DGKbeta is strongly detected in the striatum, DGKbeta is expressed not only in projection neurons but also in interneurons and is concentrated at perisynaptic sites of asymmetrical synapses)
Molecular weight: 90000 Da (isoform DGKbeta, SDS-PAGE)
Names used: DGKbeta; diacylglycerol kinase beta

Evangelisti, C.; Gaboardi, G.C.; Billi, A.M.; Ognibene, A.; Goto, K.; Tazzari, P.L.; McCubrey, J.A.; Martelli, A.M. Identification of a functional nuclear export sequence in diacylglycerol kinase-zeta (2010), Cell Cycle, 9, 384-388.
Organisms: Mus musculus
Protein: Dgkz (Q80UP3)
Natural substrates and products: ATP + 1,2-diacylglycerol -> ADP + 1,2-diacyl-sn-glycerol 3-phosphate
Cofactors: ATP
Localisation: cytoplasm (DGK-zeta export from nucleus to cytoplasm is regulated by a leucine-rich nuclear export signal through the exportin chromosome regional maintenance protein 1); nucleus (DGK-zeta displays a functional independent nuclear export signal sequence between the amino acid residues 362-370)
Source tissue: C2C12 cell
Variants: nuclear export signal mutant forms of DGK-zeta accumulate in the nucleus to a much greater extent than wild type DGK-zeta
Names used: DGK-zeta (isoform); diacylglycerol kinase-zeta (isoform)

Nakano, T.; Hozumi, Y.; Goto, K.; Wakabayashi, I. Localization of diacylglycerol kinase epsilon on stress fibers in vascular smooth muscle cells (2009), Cell Tissue Res., 337, 167-175.
Organisms: Rattus norvegicus
Cofactors: ATP
Function: physiological function (isoform DGKepsilon interacts with actin stress fibers and is involved in their stability in vascular smooth muscle cells)
Expression: up-regulated (protein and mRNA expression of isoform DGKepsilon in aortic smooth muscle cells is significantly increased by stimulation with serotonin)
Localisation: actin filament (DGKepsilon is detected in a filamentous pattern, parallel to the long axis of cell, and on actin stress fibers); cytoplasm (isoform DGKalpha is detected sparsely in the cytoplasm, in aortic smooth muscle cell contracted by serotonin DGKepsilon is detected diffusely in the cytoplasm without a filamentous stress fiber pattern); nucleus (isoform DGKzeta is observed as a granular pattern in the nucleus, isoform DGKalpha is detected sparsely in the nucleus)
Source tissue: A7r5 cell; aortic smooth muscle cell; vascular smooth muscle cell
Names used: DGKalpha (isoform); DGKepsilon (isoform); DGKzeta (isoform)

Evangelisti, C.; Astolfi, A.; Gaboardi, G.C.; Tazzari, P.; Pession, A.; Goto, K.; Martelli, A.M. TIS21/BTG2/PC3 and cyclin D1 are key determinants of nuclear diacylglycerol kinase-zeta-dependent cell cycle arrest (2009), Cell. Signal., 21, 801-809.
Organisms: Mus musculus
Protein: Dgkz (Q80UP3)
Substrates and products: ATP + 1,2-diacylglycerol -> ADP + 1,2-diacyl-sn-glycerol 3-phosphate
Cofactors: ATP
Function: physiological function (nuclear DGK-zeta downregulates the expression of cyclin D1 and increased the expression of TIS21/BTG2/PC3)
Localisation: nucleus
Source tissue: C2C12 cell
Molecular weight: 104000 Da (isoform DGK-zeta, SDS-PAGE)
Names used: DGK-zeta (isoform); diacylglycerol kinase-zeta

Hozumi, Y.; Fukaya, M.; Adachi, N.; Saito, N.; Otani, K.; Kondo, H.; Watanabe, M.; Goto, K. Diacylglycerol kinase beta accumulates on the perisynaptic site of medium spiny neurons in the striatum (2008), Eur. J. Neurosci., 28, 2409-2422.
Organisms: Rattus norvegicus
Protein: Dgkb (P49621)
Substrates and products: ATP + 1,2-diacylglycerol -> ADP + 1,2-diacyl-sn-glycerol 3-phosphate
Cofactors: ATP
Function: physiological function (isoform DGKbeta is provided to perisynaptic sites of medium spiny neurons so that it can effectively produce 1,2-diacyl-sn-glycerol 3-phosphate upon activation of Gq protein-coupled receptors and modulate the cellular state of striatal output neurons)
Localisation: cytoplasm (localized in the narrow cytoplasmic space between smooth endoplasmic reticulum and plasma membrane); plasma membrane; smooth endoplasmic reticulum
Source tissue: hippocampus (moderate labeling in the hippocampus); medium spiny neuron (DGKbeta is expressed in medium spiny neurons constituting the striatonigral and striatopallidal pathways, whereas striatal interneurons are below the detection threshold); neocortex (weak labeling in the neocortex); olfactory bulb (weak labeling in the olfactory bulb); striatum (diacylglycerol kinase beta accumulates on the perisynaptic site of medium spiny neurons in the striatum)
Molecular weight: 90000 Da (isoform DGKbeta, SDS-PAGE)
Names used: DGKbeta; diacylglycerol kinase beta